Kinetic measurements of one enzymatic reaction
Escherichia coli: 6-phosphofructokinase (EC 2.7.1.11).
  forward direction; pH 8.5, 30 °C; Km(D-Fructose 6-phosphate) 0.0001 M, concentration(ITP) 0 to 0.001 M, Km(ITP) 0.00016 M, concentration(unknown compound) 0.0035 mg/ml, Vmax 0.00051 katal g^-1, concentration(D-Fructose 6-phosphate) 0 to 0.002 M
Escherichia coli: 6-phosphofructokinase (EC 2.7.1.11). Source: Identification of residues of Escherichia coli phosphofructokinase that contribute to nucleotide binding and specificity (PMID 10194349).
  forward direction; rate law Michaelis-Menten; recombinant; pH 7.2, 30 °C; concentration(D-Fructose 6-phosphate) 0.001 M, Km(ITP) 0.0022 M
  forward direction; concentration(D-Fructose 6-phosphate) 0.001 M, Km(ITP) 0.011 M
  forward direction; concentration(D-Fructose 6-phosphate) 0.001 M, Km(ITP) 0.0023 M
  forward direction; Km(ITP) 0.0053 M, concentration(D-Fructose 6-phosphate) 0.001 M
  forward direction; concentration(D-Fructose 6-phosphate) 0.001 M, Km(ITP) 0.0057 M
  forward direction; concentration(D-Fructose 6-phosphate) 0.001 M, Km(ITP) 0.0077 M
  forward direction; concentration(D-Fructose 6-phosphate) 0.001 M, Km(ITP) 0.0143 M
  forward direction; concentration(D-Fructose 6-phosphate) 0.001 M, Km(ITP) 0.0068 M
  forward direction; concentration(D-Fructose 6-phosphate) 0.001 M, Km(ITP) 0.0197 M
  forward direction; Km(ITP) 0.0119 M, concentration(D-Fructose 6-phosphate) 0.001 M
  forward direction; concentration(D-Fructose 6-phosphate) 0.001 M, Km(ITP) 0.0026 M
  forward direction; concentration(D-Fructose 6-phosphate) 0.001 M, Km(ITP) 0.021 M
  forward direction; Km(ITP) 0.0149 M, concentration(D-Fructose 6-phosphate) 0.001 M
  forward direction; Km(ITP) 0.0062 M, concentration(D-Fructose 6-phosphate) 0.001 M
  forward direction; Km(ITP) 0.00165 M, concentration(D-Fructose 6-phosphate) 0.001 M
  forward direction; concentration(D-Fructose 6-phosphate) 0.001 M, Km(ITP) 0.0054 M
Escherichia coli: 6-phosphofructokinase (EC 2.7.1.11), pfkB (P06999). Source: Further kinetic characterization of the non-allosteric phosphofructokinase from Escherichia coli K-12 (PMID 6448638).
  forward direction; cofactor Mg2+; pH 8.4, 25 °C; concentration(ITP) 0.002 M, concentration(unknown compound) 0.001 mg/ml, Km(D-Fructose 6-phosphate) 4.1e-05 M, concentration(Mg2+) 0.02 M, concentration(D-Fructose 6-phosphate) 0.0003 M
  forward direction; cofactor Mg2+; pH 8.4, 25 °C; Km(D-Fructose 6-phosphate) 5e-05 M, concentration(ITP) 0.0002 M, concentration(D-Fructose 6-phosphate) 0.0003 M, concentration(Mg2+) 0.002 M, concentration(unknown compound) 0.001 mg/ml
  forward direction; cofactor Mn2+; pH 8.4, 25 °C; Km(ITP) 0.00029 M, concentration(unknown compound) 0.001 mg/ml, concentration(D-Fructose 6-phosphate) 0.001 M, concentration(Mn2+) 0.004 M
Homo sapiens: 6-phosphofructokinase (EC 2.7.1.11), PFKP (Q01813). Source: Human platelet 6-phosphofructokinase. Relation between inhibition by Mg-ATP2-and cooperativity towards fructose 6-phosphate and investigations on the formation of a ternary complex (PMID 125610).
  forward direction; tissue platelet; cofactor Mg2+; rate law Ternary Complex Mechanism; pH 8, 25 °C; Hill coefficient(D-Fructose 6-phosphate) 2.2, concentration(Mg2+) 0.00144 to 0.00594 M, Km(D-Fructose 6-phosphate) 0.00112 M, concentration(D-Fructose 6-phosphate) 0 to 0.004 M, concentration(ITP) 0.00048 to 0.00198 M
  forward direction; tissue platelet; cofactor Mg2+; rate law Ternary Complex Mechanism; pH 8, 25 °C; concentration(ITP) 0.00018 M, Km(D-Fructose 6-phosphate) 0.00083 M, concentration(Mg2+) 0.00054 M, concentration(D-Fructose 6-phosphate) 0 to 0.004 M, Hill coefficient(D-Fructose 6-phosphate) 2.2
  forward direction; tissue platelet; cofactor Mg2+; rate law Ternary Complex Mechanism; pH 8, 25 °C; concentration(Mg2+) 0.00024 M, concentration(ITP) 8e-05 M, Hill coefficient(D-Fructose 6-phosphate) 2.2, Km(D-Fructose 6-phosphate) 0.00068 M, concentration(D-Fructose 6-phosphate) 0 to 0.004 M
  forward direction; tissue platelet; cofactor Mg2+; rate law Ternary Complex Mechanism; pH 8, 25 °C; Km(D-Fructose 6-phosphate) 0.0004 M, Hill coefficient(D-Fructose 6-phosphate) 2.2, concentration(Mg2+) 0.00012 M, concentration(ITP) 4e-05 M, concentration(D-Fructose 6-phosphate) 0 to 0.004 M
Musa acuminata: 6-phosphofructokinase (EC 2.7.1.11).
  forward direction; rate law Michaelis-Menten; pH 8, 25 °C; Km(ITP) 8.2e-05 M, Vmax/Km(ITP) 1.067 l g^-1 s^-1, Vmax 8.833e-05 mol s^-1 g^-1, concentration(D-Fructose 6-phosphate) 0.004 M
  forward direction; rate law Michaelis-Menten; pH 7.3, 25 °C; Vmax/Km(ITP) 2.183 l g^-1 s^-1, Km(ITP) 3.5e-05 M, concentration(D-Fructose 6-phosphate) 0.004 M, Vmax 7.667e-05 mol s^-1 g^-1
Oryctolagus cuniculus: 6-phosphofructokinase (EC 2.7.1.11), PFKM (P00511). Source: Modulation of the kinetic properties of phosphofructokinase by ammonium ions (PMID 4251852).
  forward direction; tissue skeletal muscle; activated by NH4+; concentration(NH4+) 0 to 0.0016 M, concentration(D-Fructose 6-phosphate) 0.0005 M, Vmax 0.0008333 mol s^-1 g^-1, Kd(NH4+) 8e-05 M, concentration(ITP) 0.0003 M
  forward direction; tissue skeletal muscle; activated by K+; concentration(K+) 0 to 0.05 M, Kd(K+) 0.0029 M, concentration(ITP) 0.0003 M, concentration(D-Fructose 6-phosphate) 0.0005 M, Vmax 0.0008167 mol s^-1 g^-1
  forward direction; tissue skeletal muscle; inhibited by Citrate; rate law Inhibition; pH 7.2, 28 °C; concentration(Citrate) 0 to 0.00035 M, concentration(D-Fructose 6-phosphate) 0.0005 M, concentration(ITP) 0.0005 M, Ki(Citrate) 2.5e-05 M
  forward direction; tissue skeletal muscle; activated by NH4+; inhibited by Citrate; rate law Inhibition; pH 7.2, 28 °C; Ki(Citrate) 5.5e-05 M, concentration(Citrate) 0 to 0.00035 M, concentration(D-Fructose 6-phosphate) 0.0005 M, concentration(NH4+) 0.0002 M, concentration(ITP) 0.0005 M
Rattus norvegicus: 6-phosphofructokinase (EC 2.7.1.11). Source: Permeabilization of animal cells for kinetic studies of intracellular enzymes: In situ behavior of the glycolytic enzymes of erythrocytes (PMID 6450416).
  forward direction; tissue erythrocyte; pH 7.4, 37 °C; Vmax 1.333e-07 katal g^-1, concentration(ITP) 0.001 M, Km(ITP) 0.0003 M, concentration(D-Fructose 6-phosphate) 0.00025 M, Km(D-Fructose 6-phosphate) 0.002 M
  forward direction; tissue erythrocyte; pH 7.4, 37 °C; Km(ITP) 0.0003 M, concentration(ITP) 0.001 M, concentration(D-Fructose 6-phosphate) 0.00025 M, Vmax 6.4e-08 katal g^-1, Km(D-Fructose 6-phosphate) 0.0002 M

Reaction: ITP + D-Fructose 6-phosphate <-> IDP + D-Fructose 1,6-bisphosphate (SABIO-RK)
Pathways: Glycolysis classical; Glycolysis/Gluconeogenesis
KEGG Reaction: R00770
MetaNetX Reaction: MNXR132678